Kinetic measurements of one enzymatic reaction
Mus musculus: meprin A (EC 3.4.24.18).
  - forward direction; rate law Michaelis-Menten; pH 8.7; kcat 0.4 s^-1, kcat/Km(Arg-Pro-Pro-Gly-Phe-Thr-Pro-Phe-Arg) 3100 M^-1 s^-1, concentration(unknown compound) 1.6e-08 M, Km(Arg-Pro-Pro-Gly-Phe-Thr-Pro-Phe-Arg) 0.000127 M
Also curated for: Mus musculus EC 3.4.24.18 meprin A (PMID 1883833).

Reaction: H2O + Arg-Pro-Pro-Gly-Phe-Thr-Pro-Phe-Arg <-> Arg-Pro-Pro-Gly-Phe + Thr-Pro-Phe-Arg (SABIO-RK)
MetaNetX Reaction: MNXR172348